Relations of Homo sapiens IGKV1-5 in Comparative Toxicogenomics Database, through Pathway Commons
This database curates links between chemicals and genes. Its gene-to-gene pairs are inferred by rule, often only because both genes are linked to the same chemical, so the cited papers may not show a direct effect.

IGKV1-5 has its state changed by ABCC1 [PMID 12018890, 23052202, 26598702]; AQP9 [PMID 15336539, 16968895, 19100828, 23563754, 25953102, 26598702]; CSF3 [PMID 22940758, 26598702]; SLC2A1 [PMID 17064664, 26598702].
IGKV1-5 is affected by Arsenic Trioxide [PMID 26598702]; CGP 52608 [PMID 28238834]; Lactic Acid [PMID 30851411]; ibuprofen [PMID 17070997]; silicon dioxide [PMID 34973136]; titanium dioxide [PMID 34973136].
IGKV1-5 is in a complex with RORA.